Organism: Homo sapiens
Source: ICELLNET v2

Ligand -> receptor pairs (+ joins subunits):
- PGF -> FLT1+KDR (PMID 22828632, 8806634)
- VEGFB -> FLT1+KDR (PMID 22828632, 8806634)
- VEGFA -> FLT1+KDR (PMID 8806634, 11181169, 22828632)
- PGF -> FLT1 (PMID 19029957)
- VEGFA -> FLT1 (PMID 26285753)
- VEGFB -> FLT1 (PMID 11181169, 26285753)
- VEGFC -> FLT4 (PMID 16336962, 11532940)
- VEGFD -> FLT4 (PMID 16336962, 11532940)
- VEGFC -> KDR (PMID 11181169)
- TIMP3 -> KDR (PMID 12652295)
- VEGFD -> KDR (PMID 16835467)
- DCN -> KDR (PMID 21659473)
- BSG -> KDR (PMID 25825981)
- VEGFA -> KDR (PMID 11181169, 1417831)
- GREM1 -> KDR (PMID 25810250, 20660291)

Ligand-side genes: BSG (Basigin); DCN (Decorin); GREM1 (Gremlin-1); PGF (Placenta growth factor); TIMP3 (Metalloproteinase inhibitor 3); VEGFA (Vascular endothelial growth factor A, long form); VEGFB (Vascular endothelial growth factor B); VEGFC (Vascular endothelial growth factor C); VEGFD (Vascular endothelial growth factor D)
Receptor genes: FLT1 (Vascular endothelial growth factor receptor 1); FLT4 (Vascular endothelial growth factor receptor 3); KDR (Vascular endothelial growth factor receptor 2)

Signalling family: Growth factor: VEGF family